Text mining of the figure suggests these Homo sapiens genes: PAK4, PAK2, CFL2, PAK1, RAC3, MUSK, LIMK1, PAK3, RHOG, PAK5, CDC42, MAPK9, JUN, RAC2, MAPK8, AGRN, MAPK10, PAK6, CFL1, RAC1, DSTN

Caption: Model showing interactions of surface AChR with associated proteins and a suggested mechanism for the Rac/Cdc42-mediated clustering of these proteins in response to agrin. This scheme is similar to that proposed by Fuhrer et al., 1999. The novel feature is the role of Rac and Cdc42 in inducing the clustering by producing localized remodeling of actin-based cytoskeleton upon the activation of these monomeric G proteins by agrin signaling. Shown here is one possible mechanism for Rac/Cdc42-mediated cytoskeletal changes that involves the PAK, LIM kinase cofilin downstream effector pathway (; ; ).
Paper: Agrin-Induced Acetylcholine Receptor Clustering Is Mediated by the Small Guanosine Triphosphatases Rac and Cdc42. Christi Weston, et al. J Cell Biol. 2000 Jul 10;150(1):205-212. PMC2185556, Figure 6
Pathway figure: Model showing interactions of surface AChR with associated proteins and a suggested mechanism for the Rac/Cdc42-mediated clustering of these proteins in response to agrin
